YxdKJ two-component signal transduction system

Organism: Bacillus subtilis 168
Source: BsubCyc 2.6

Identifier: PWY8J2-9
Pathway class: Signal transduction pathways

Steps:
1. yxdK (BSU39650) product [cell envelope (sensu Gram-positive Bacteria)] + yxdJ (BSU39660) product [cytosol] => yxdK (BSU39650) product [cell envelope (sensu Gram-positive Bacteria)] + yxdJ (BSU39660) product [cytosol] (RXN8J2-22)
   no enzyme is linked to this step in the database
2. ATP [cytosol] + yxdK (BSU39650) product [cell envelope (sensu Gram-positive Bacteria)] => ADP [cytosol] + yxdK (BSU39650) product [cell envelope (sensu Gram-positive Bacteria)] (RXN8J2-23)
   no enzyme is linked to this step in the database

Genes (2): tpeJ, tpeK
